A KEGG ortholog group

Pathways
- Lysosome (map04142)

Functional classification
- KEGG Orthology (KO) > Brite Hierarchies > Protein families: genetic information processing > Membrane trafficking
- KEGG Orthology (KO) > Brite Hierarchies > Protein families: genetic information processing > Chromosome and associated proteins
- Membrane trafficking > Endosome - Lysosome transport > Arf GTPases and associated proteins > BLOC-one-related complex (BORC)
- Membrane trafficking > Endosome - Lysosome transport > Others > BLOC-1 complex
- Chromosome and associated proteins > Eukaryotic type > Centrosome formation proteins > Other centrosome associated proteins

This ortholog is biogenesis of lysosome-related organelles complex 1 subunit 2.
KEGG ortholog K16750
Symbol: BLOC1S2

Genes in model organisms
- Homo sapiens (human): BLOC1S2
- Mus musculus (house mouse): Gm7241, Bloc1s2
- Drosophila melanogaster (fruit fly): Blos2
- Caenorhabditis elegans (nematode): blos-2
- Arabidopsis thaliana (thale cress): BLOS2
- Rattus norvegicus (rat): Bloc1s2
- Danio rerio (zebrafish): bloc1s2
- Oryza sativa japonica (Japanese rice): 4328575

Cross-references
- GO: 0031083

References
- Wang Z et al. Characterization of Ceap-11 and Ceap-16, two novel splicing-variant-proteins, associated with centrosome, microtubule aggregation and cell proliferation. J Mol Biol 343:71-82 (2004) doi:10.1016/j.jmb.2004.08.034
- Starcevic M and Dell'Angelica EC. Identification of snapin and three novel proteins (BLOS1, BLOS2, and BLOS3/reduced pigmentation) as subunits of biogenesis of lysosome-related organelles complex-1 (BLOC-1). J Biol Chem 279:28393-401 (2004) doi:10.1074/jbc.M402513200
